Salb-GEM: Murein Biosynthesis
Organism: Streptomyces albus J1074
2 reactions and 4 genes.
The model file names no subsystems; reactions are grouped by the subsystem or pathway that their identifiers have in BiGG, VMH, KEGG or MetaCyc, so a group may be only a fragment of its pathway.

1. murein polymerizing transglycosylase
   2 Undecaprenyl-diphospho-N-acetylmuramoyl-(N-acetylglucosamine)-L-ala-D-glu-meso-2,6-diaminopimeloyl-D-ala-D-ala → 2 H+ + two linked disacharide pentapeptide murein units (uncrosslinked, middle of chain) + 2 Undecaprenyl diphosphate  (cytoplasm)
   Genes: XNR_1496 or (XNR_3038 and XNR_1285) or XNR_2990 or XNR_1496 or (XNR_3038 and XNR_1285) or XNR_2990
   Note: Included by getModelFromHomology

2. murein polymerizing transglycosylase 2 (three linked units)
   two linked disacharide pentapeptide murein units (uncrosslinked, middle of chain) + Undecaprenyl-diphospho-N-acetylmuramoyl-(N-acetylglucosamine)-L-ala-D-glu-meso-2,6-diaminopimeloyl-D-ala-D-ala → H+ + three linked disacharide pentapeptide murein units (uncrosslinked, middle of chain) + Undecaprenyl diphosphate  (cytoplasm)
   Genes: XNR_1496 or (XNR_3038 and XNR_1285) or XNR_2990 or XNR_1496 or (XNR_3038 and XNR_1285) or XNR_2990
   Note: Included by getModelFromHomology